Curated chemical-gene interactions, Comparative Toxicogenomics Database
Organism: Cavia

Interactions in context:
- the compound binds to and results in decreased activity of ADRB1 protein (PMID 9593075)

Compound: Metoprolol (MeSH D008790)
